KLK1 (kallikrein 1)
Signalling relations curated in SPIKE. Organism: Homo sapiens.

Member of: Kallikreins (family)
Upstream: MIR224 inhibits (-) KLK1. ELISA [White 2010, PMID 20180642]
Interacts with: SERPINA4 (IP) [PMID 16189514]; SERPINA5 (IP) [PMID 16189514]